Acyl-CoA + Monolysocardiolipin <=> CoA + Cardiolipin
KEGG reaction R09037

Equation
Acyl-CoA + Monolysocardiolipin <=> CoA + Cardiolipin

Compounds
* CoA (C00010, C21H36N7O16P3S)
* Acyl-CoA (C00040, C22H35N7O17P3SR)
* Cardiolipin (C05980, C13H18O17P2R4)
* Monolysocardiolipin (C18129, C12H19O16P2R3)

Substrate-product pairs
* CoA / Acyl-CoA (RC00004)
* Cardiolipin / Monolysocardiolipin (RC00037)

Pathways
* Glycerophospholipid metabolism (map00564)

Enzymes
* (EC 2.3.1.-)

Orthologs
* monolysocardiolipin acyltransferase (TAZ, K13511): human TAFAZZIN; budding yeast TAZ1; Arabidopsis At1g78690p, AT3G05510
* lysocardiolipin and lysophospholipid acyltransferase (LCLAT1, AGPAT8, K13513): human LCLAT1; Arabidopsis LPAT4, LPAT5
